Reaction: AH2 (MNXM1102421) + (3Z)-phytochromobilin (MNXM733867) = A (MNXM35) + (3Z)-Phycocyanobilin (MNXM733826)
Not balanced or not checked.

The same reaction in each source database:
- ModelSEED: (3Z)-Phycocyanobilin + A = 2 H+ + (3Z)-Phytochromobilin + AH2

Names: R05040

Source identifiers: ModelSEED rxn06839
MetaNetX MNXR135388
